Pathway: AMP biosynthesis via salvage pathway
Organism: Vesicomyosocius okutanii subsp. Calyptogena okutanii (strain HA)

Class: Purine metabolism

Sub-pathway: AMP from ADP
Step 1 of 1: Adenylate kinase, gene adk (COSY_0097), UniProt A5CXT4, EC 2.7.4.3
  AMP + ATP = 2 ADP [RHEA:12973]
  Location: Cytoplasm
  Evidence for the pathway: by sequence model
